MNXR194664: reaction in the MetaNetX namespace

Reaction: acetyl-CoA (MNXM1104266) + 7 malonyl-CoA (MNXM1106093) + 17 H(+) (MNXM1) + 11 NADPH (MNXM738702) + 5-aminopentanoate (MNXM792) = wortmanamide A (MNXM1128729) + 7 CO2 (MNXM13) + 11 NADP(+) (MNXM5) + 8 CoA (MNXM727276) + 6 H2O (WATER)
Mass and charge balanced.
Compounds:
- acetyl-CoA (MNXM1104266; chebi:57288), C23H34N7O17P3S, charge -4, SMILES CC(=O)SCCNC(=O)CCNC(=O)[C@H](O)C(C)(C)COP(=O)([O-])OP(=O)([O-])OC[C@H]1O[C@@H](N2C=NC3=C2N=CN=C3N)[C@H](O)[C@@H]1OP(=O)([O-])[O-]
- malonyl-CoA (MNXM1106093; chebi:57384), C24H33N7O19P3S, charge -5, SMILES CC(C)(COP(=O)([O-])OP(=O)([O-])OC[C@H]1O[C@@H](N2C=NC3=C2N=CN=C3N)[C@H](O)[C@@H]1OP(=O)([O-])[O-])[C@@H](O)C(=O)NCCC(=O)NCCSC(=O)CC(=O)[O-]
- H(+) (MNXM1; mnx:PROTON), H, charge 1, SMILES [H+]
- NADPH (MNXM738702; chebi:57783), C21H26N7O17P3, charge -4, SMILES NC(=O)C1=CN([C@@H]2O[C@H](COP(=O)([O-])OP(=O)([O-])OC[C@H]3O[C@@H](N4C=NC5=C4N=CN=C5N)[C@H](OP(=O)([O-])[O-])[C@@H]3O)[C@@H](O)[C@H]2O)C=CC1
- 5-aminopentanoate (MNXM792; chebi:356010), C5H11NO2, charge 0, SMILES [NH3+]CCCCC(=O)[O-]
- wortmanamide A (MNXM1128729; chebi:167452), C21H36NO4, charge -1, SMILES C[C@@H](O)C/C=C/CCCCCCCC/C=C/C(=O)NCCCCC(=O)[O-]
- CO2 (MNXM13; chebi:16526), CO2, charge 0, SMILES O=C=O
- NADP(+) (MNXM5; chebi:58349), C21H25N7O17P3, charge -3, SMILES NC(=O)C1=CC=C[N+]([C@@H]2O[C@H](COP(=O)([O-])OP(=O)([O-])OC[C@H]3O[C@@H](N4C=NC5=C4N=CN=C5N)[C@H](OP(=O)([O-])[O-])[C@@H]3O)[C@@H](O)[C@H]2O)=C1
- CoA (MNXM727276; chebi:57287), C21H32N7O16P3S, charge -4, SMILES CC(C)(COP(=O)([O-])OP(=O)([O-])OC[C@H]1O[C@@H](N2C=NC3=C2N=CN=C3N)[C@H](O)[C@@H]1OP(=O)([O-])[O-])[C@@H](O)C(=O)NCCC(=O)NCCS
- H2O (WATER; mnx:WATER), H2O, charge 0, SMILES [H]O[H]

The same reaction in each source database:
- Rhea 66808: 5-aminopentanoate + 7 malonyl-CoA + acetyl-CoA + 11 NADPH + 17 H(+) = wortmanamide A + 7 CO2 + 11 NADP(+) + 8 CoA + 6 H2O
